MNXR186977: reaction in the MetaNetX namespace

Reaction: RNA-Holder = Cyclic-Phosphate-Terminated-RNAs + 5Prime-OH-Terminated-RNAs
Mass and charge balanced.
Compounds:
- RNA-Holder (MNXM681160; seedM:cpd28041), C10H14O16P3*4, charge -3, SMILES [*]OP(=O)([O-])OC[C@H]1O[C@@H]([*])[C@H](O)[C@@H]1OP(=O)([O-])OC[C@H]1O[C@@H]([*])[C@H](O)[C@@H]1OP(=O)([O-])O[*]
- Cyclic-Phosphate-Terminated-RNAs (MNXM727721; seedM:cpd26766), C5H6O9P2*2, charge -2, SMILES [*]OP(=O)([O-])OC[C@H]1O[C@@H]([*])[C@@H]2OP(=O)([O-])O[C@@H]21
- 5Prime-OH-Terminated-RNAs (MNXM729272; seedM:cpd22175), C5H8O7P*2, charge -1, SMILES [*]OP(=O)([O-])O[C@H]1[C@@H](O)[C@H]([*])O[C@@H]1CO
EC numbers: 3.1.27.2 (Transferred entry: 4.6.1.22)

The same reaction in each source database:
- ModelSEED rxn46624: RNA-Holder = 5Prime-OH-Terminated-RNAs + Cyclic-Phosphate-Terminated-RNAs
